STRING Network
Multiple biomarker tissue arrays: A computational approach to identifying protein-protein interactions in the EGFR/ERK signalling pathway. V Medina Villaamil, et al. J Mol Signal. 2012;7:14-14. PMC3493339, F4

STRING Network. EGFR interacting protein network obtained by STRING. This view is the confidence view. Stronger associations are represented by thicker lines.

Automatic matches of the figure's words to Homo sapiens gene names (unchecked): UBC, EPS15, TGFA, CBL, PLCG1, ERRFI1, NCK1, ERBB2, EGFR, GRB2, EREG, SHC1, SRC, PTPN6, PTPN11, PTPN1, STAT1, STAT3
Automatic matches of the figure's words to Mus musculus gene names (unchecked): Ubc, Eps15, Tgfa, Cbl, Plcg1, Errfi1, Nck1, Erbb2, Egfr, Grb2, Ereg, Shc1, Src, Ptpn6, Ptpn11, Ptpn1, Stat1, Stat3
